(S)-cystathionine ketimine (cpd39514) in ModelSEED biochemistry

formula C7H7NO4S, charge -2; SMILES O=C([O-])C1=N[C@H](C(=O)[O-])CCSC1; InChIKey XJUQJVUYGRTQGI-BYPYZUCNSA-L

Synonyms: CysK

ChEBI 176808

Consumed in:
- NADH + 2 H+ + (S)-cystathionine ketimine <=> NAD + (3R,5S)-2,3,5,6,7-pentahydro-1,4-thiazepine-3,5-dicarboxylate (rxn56447)
- NADPH + 2 H+ + (S)-cystathionine ketimine <=> NADP + (3R,5S)-2,3,5,6,7-pentahydro-1,4-thiazepine-3,5-dicarboxylate (rxn56448)